Coenzyme A biosynthesis in Xylella fastidiosa (strain M12)

Class: Cofactor biosynthesis

Sub-pathway: CoA from (R)-pantothenate
Step 4 of 5: Phosphopantetheine adenylyltransferase, gene coaD (Xfasm12_0298), UniProt B0U1Z4, EC 2.7.7.3
  (R)-4'-phosphopantetheine + ATP + H(+) = 3'-dephospho-CoA + diphosphate [RHEA:19801]
  Cofactors: Mg(2+)
  Location: Cytoplasm
  Function: Reversibly transfers an adenylyl group from ATP to 4'-phosphopantetheine, yielding dephospho-CoA (dPCoA) and pyrophosphate.
  Evidence for the pathway: by sequence model
